Automatic matches of the figure's words to Homo sapiens gene names (unchecked): TNF, FADD, BAX, BID, CDK6, CDK4, CDK1, MDM2, PTEN, CDK2, AKT1

Caption: The key mechanisms of anti-tumor effects of RA. Extrinsic apoptosis: RA induces extrinsic apoptosis by upregulating TNF-α and caspase-8. Endogenous apoptosis: RA inhibits BCL-2 and promotes the expression of BAX, caspase-3, -7, and -9 to mediate endogenous apoptosis. P53 pathway and cell cycle: RA inhibits MDM2 expression and promotes p53, p21 expression mediates apoptosis. P21 inhibits Cyclin D and Cyclin E to induce cell cycle arrest, and RA inhibits Cyclin B, Cyclin D, and Cyclin E to mediate cell cycle arrest and promote apoptosis. PI3K/AKT and NF-κB pathway: RA promotes the expression of tumor suppressor gene PTEN, inhibits PI3K expression, AKT phosphorylation, NF-κB expression, and p65 phosphorylation, which induces apoptosis through the inhibition of cell survival-related pathways.
Paper: Rosmarinic Acid and Related Dietary Supplements: Potential Applications in the Prevention and Treatment of Cancer. Jiachao Zhao, et al. Biomolecules. 2022 Oct;12(10):1410. PMC9599057, F3
Pathway figure: Rosmarinic Acid and Related Dietary Supplements: Potential Applications in the Prevention and Treatment of Cancer
